Automatic matches of the figure's words to Homo sapiens gene names (unchecked): TIGIT, TLR4, MYD88, BIRC3, E11S

Caption: Tumorigenic mechanisms of Fusobacterium nucleatum in colorectal cancer. Studies have suggested the following tumorigenic mechanisms of F. nucleatum in colorectal cancer (CRC). (1) Increase in tumor cell proliferation: F. nucleatum increases the expression of oncogenes such as c-Myc and Cyclin D1 and microRNA-21, directly promoting tumor growth. (2) Suppression of the anti-tumor activity of natural killer (NK) and T cells: The activity of NK cells and T cells are suppressed by F. nucleatum through interaction with the T cell immunoglobulin and ITIM domain (TIGIT) receptor expressed on NK cells and T cells, binding and activating the carcinoembryonic antigen-related cell adhesion molecule (CEACAM) 1, arresting T cells at G1 phase and increasing the infiltration of myeloid-derived suppressor cells. (3) Generation of pro-inflammatory microenvironment: F. nucleatum induces pro-inflammatory cytokines production by cancer cells and immune cells. (4) Promotion of chemoresistance: F. nucleatum promotes chemoresistance to 5-fuorouracil (5-FU) by up-regulating baculoviral inhibitor of apoptosis protein repeat 3 (BIRC3) in CRC cells via Toll-like receptor 4 (TLR4)/Nuclear factor-kappa B (NF-κB) pathway, which results in inhibition of cancer cell apoptosis and reduced chemosensitivity to 5-FU. F. nucleatum also promotes chemoresistance by modulating autophagy. CRC cells infected with F. nucleatum activate the TLR4 and MYD88 innate immune signaling pathway, causing the loss of microRNAs miR-18a and miR-4802, and up-regulating autophagy elements, ULK1 and ATG7, which ultimately leads to inhibition of cancer cell apoptosis.
Paper: Global Investigations of Fusobacterium nucleatum in Human Colorectal Cancer. Seul A. Lee, et al. Front Oncol. 2019;9:566. PMC6618585, F2
Pathway figure: Tumorigenic mechanisms of Fusobacterium nucleatum in colorectal cancer
